CTLA-4 and PD-1 pathway blockade
CTLA-4 and PD-1 Pathways. Elizabeth I. Buchbinder, et al. Am J Clin Oncol. 2016 Feb;39(1):98-106. PMC4892769, F4

CTLA-4 and PD-1 pathway blockade. CTLA-4 blockade allows for activation and proliferation of more T-cell clones, and reduces Treg-mediated immunosuppression. PD-1 pathway blockade restores the activity of antitumor T cells that have become quiescent. A dual pathway blockade could have a synergistic effect, resulting in a larger and longer lasting antitumor immune response. CTLA-4 indicates cytotoxic T-lymphocyte–associated antigen 4; MHC, major histocompatibility complex; PD-1, programmed death 1; PD-L1, programmed death ligand 1; TCR, T-cell receptor; Treg, regulatory T cell.

Candidate Homo sapiens genes, from OCR of the figure and alias matching: CTLA4, TRG, TRD, TRA, TRB, PDCD1, CD28, CD274
